Maldonado2017 - Integration of Genome Scale Metabolic Networks and Gene Regulation of Metabolic Enzymes With Physiologically Based Pharmacokinetics (BioModels MODEL2111050001)

Example models of ongoing work on integration of PBPK, GSMNs, and metabolic gene regulation.
Publication: Integration of Genome Scale Metabolic Networks and Gene Regulation of Metabolic Enzymes With Physiologically Based Pharmacokinetics. | Maldonado EM, Leoncikas V, Fisher CP, Moore JB, Nick J. Plant, Kierzek AM | CPT: pharmacometrics & systems pharmacology , 11/ 2017 , Volume 6 , Issue 11 , pages: 732-746 , PubMed ID: 28782239 | School of Biosciences and Medicine, Faculty of Health and Medical Sciences, University of Surrey, Guildford, Surrey, UK. | The scope of physiologically based pharmacokinetic (PBPK) modeling can be expanded by assimilation of the mechanistic models of intracellular processes from systems biology field. The genome scale metabolic networks (GSMNs) represent a whole set of metabolic enzymes expressed in human tissues. Dynamic models of the gene regulation of key drug metabolism enzymes are available. Here, we introduce GSMNs and review ongoing work on integration of PBPK, GSMNs, and metabolic gene regulation. We demonstrate example models.

Format: Other